A KEGG ortholog group

## Pathways
Type I polyketide structures (map01052)

The ortholog described above: epothilone polyketide synthase E
KEGG ortholog K16398
Symbol: epoE
